Causal activity model. Organism: Danio rerio.

1. activity of ptch2 [mutant phenotype: PMID 39166841]
   is causally upstream of or within closure of optic fissure [mutant phenotype: PMID 39166841]

Gene products: ptch2

Model: Closure of optic fissure enabled by ptch2 Drer